SLU7 (SGD:S000002495)
GO-CAM causal activity model. Organism: Saccharomyces cerevisiae S288C.

Annotated activities:
- SLU7 acts in generation of catalytic spliceosome for second transesterification step [direct assay: PMID 12212850]
- SLU7 has zinc ion binding [automatically integrated combinatorial: PMID 30358795]
Other statements:
- SLU7 (contributes to second spliceosomal transesterification activity) [direct assay: PMID 12212850]
- SLU7 (part of U2-type post-spliceosomal complex) [direct assay: PMID 12212850]
- SLU7 (part of spliceosomal complex) [direct assay: PMID 12212850]